2,4,5,2',5'-pentachlorobiphenyl (part 13 of 17)
Mus musculus, Comparative Toxicogenomics Database, MeSH C009828

- [2,4,4'-trichlorobiphenyl co-treated with 2,5,2',5'-tetrachlorobiphenyl co-treated with 2,4,5,2',5'-pentachlorobiphenyl co-treated with 2,2',3',4,4',5-hexachlorobiphenyl co-treated with 2,4,5,2',4',5'-hexachlorobiphenyl co-treated with PCB 180] results in increased expression of PTTG1 mRNA (PMID 25510870)
- [2,4,4'-trichlorobiphenyl co-treated with 2,5,2',5'-tetrachlorobiphenyl co-treated with 2,4,5,2',5'-pentachlorobiphenyl co-treated with 2,2',3',4,4',5-hexachlorobiphenyl co-treated with 2,4,5,2',4',5'-hexachlorobiphenyl co-treated with PCB 180] results in decreased expression of PVALB mRNA (PMID 25510870)
- [2,4,4'-trichlorobiphenyl co-treated with 2,5,2',5'-tetrachlorobiphenyl co-treated with 2,4,5,2',5'-pentachlorobiphenyl co-treated with 2,2',3',4,4',5-hexachlorobiphenyl co-treated with 2,4,5,2',4',5'-hexachlorobiphenyl co-treated with PCB 180] results in decreased expression of PVR mRNA (PMID 25510870)
- [2,4,4'-trichlorobiphenyl co-treated with 2,5,2',5'-tetrachlorobiphenyl co-treated with 2,4,5,2',5'-pentachlorobiphenyl co-treated with 2,2',3',4,4',5-hexachlorobiphenyl co-treated with 2,4,5,2',4',5'-hexachlorobiphenyl co-treated with PCB 180] results in decreased expression of PXYLP1 mRNA (PMID 25510870)
- [2,4,4'-trichlorobiphenyl co-treated with 2,5,2',5'-tetrachlorobiphenyl co-treated with 2,4,5,2',5'-pentachlorobiphenyl co-treated with 2,2',3',4,4',5-hexachlorobiphenyl co-treated with 2,4,5,2',4',5'-hexachlorobiphenyl co-treated with PCB 180] results in decreased expression of QRFPR mRNA (PMID 25510870)
- [2,4,4'-trichlorobiphenyl co-treated with 2,5,2',5'-tetrachlorobiphenyl co-treated with 2,4,5,2',5'-pentachlorobiphenyl co-treated with 2,2',3',4,4',5-hexachlorobiphenyl co-treated with 2,4,5,2',4',5'-hexachlorobiphenyl co-treated with PCB 180] results in increased expression of QSER1 mRNA (PMID 25510870)
- [2,4,4'-trichlorobiphenyl co-treated with 2,5,2',5'-tetrachlorobiphenyl co-treated with 2,4,5,2',5'-pentachlorobiphenyl co-treated with 2,2',3',4,4',5-hexachlorobiphenyl co-treated with 2,4,5,2',4',5'-hexachlorobiphenyl co-treated with PCB 180] results in decreased expression of RAB4A mRNA (PMID 25510870)
- [2,4,4'-trichlorobiphenyl co-treated with 2,5,2',5'-tetrachlorobiphenyl co-treated with 2,4,5,2',5'-pentachlorobiphenyl co-treated with 2,2',3',4,4',5-hexachlorobiphenyl co-treated with 2,4,5,2',4',5'-hexachlorobiphenyl co-treated with PCB 180] results in decreased expression of RAB5B mRNA (PMID 25510870)
- [2,4,4'-trichlorobiphenyl co-treated with 2,5,2',5'-tetrachlorobiphenyl co-treated with 2,4,5,2',5'-pentachlorobiphenyl co-treated with 2,2',3',4,4',5-hexachlorobiphenyl co-treated with 2,4,5,2',4',5'-hexachlorobiphenyl co-treated with PCB 180] results in increased expression of RACGAP1 mRNA (PMID 25510870)
- [2,4,4'-trichlorobiphenyl co-treated with 2,5,2',5'-tetrachlorobiphenyl co-treated with 2,4,5,2',5'-pentachlorobiphenyl co-treated with 2,2',3',4,4',5-hexachlorobiphenyl co-treated with 2,4,5,2',4',5'-hexachlorobiphenyl co-treated with PCB 180] results in decreased expression of RAD21L mRNA (PMID 25510870)
- [2,4,4'-trichlorobiphenyl co-treated with 2,5,2',5'-tetrachlorobiphenyl co-treated with 2,4,5,2',5'-pentachlorobiphenyl co-treated with 2,2',3',4,4',5-hexachlorobiphenyl co-treated with 2,4,5,2',4',5'-hexachlorobiphenyl co-treated with PCB 180] results in increased expression of RAD51 mRNA (PMID 25510870)
- [2,4,4'-trichlorobiphenyl co-treated with 2,5,2',5'-tetrachlorobiphenyl co-treated with 2,4,5,2',5'-pentachlorobiphenyl co-treated with 2,2',3',4,4',5-hexachlorobiphenyl co-treated with 2,4,5,2',4',5'-hexachlorobiphenyl co-treated with PCB 180] results in increased expression of RAD51AP1 mRNA (PMID 25510870)
- [2,4,4'-trichlorobiphenyl co-treated with 2,5,2',5'-tetrachlorobiphenyl co-treated with 2,4,5,2',5'-pentachlorobiphenyl co-treated with 2,2',3',4,4',5-hexachlorobiphenyl co-treated with 2,4,5,2',4',5'-hexachlorobiphenyl co-treated with PCB 180] results in increased expression of RAD54B mRNA (PMID 25510870)
- [2,4,4'-trichlorobiphenyl co-treated with 2,5,2',5'-tetrachlorobiphenyl co-treated with 2,4,5,2',5'-pentachlorobiphenyl co-treated with 2,2',3',4,4',5-hexachlorobiphenyl co-treated with 2,4,5,2',4',5'-hexachlorobiphenyl co-treated with PCB 180] results in increased expression of RAG1 mRNA (PMID 25510870)
- [2,4,4'-trichlorobiphenyl co-treated with 2,5,2',5'-tetrachlorobiphenyl co-treated with 2,4,5,2',5'-pentachlorobiphenyl co-treated with 2,2',3',4,4',5-hexachlorobiphenyl co-treated with 2,4,5,2',4',5'-hexachlorobiphenyl co-treated with PCB 180] results in increased expression of RAI1 mRNA (PMID 25510870)
- [2,4,4'-trichlorobiphenyl co-treated with 2,5,2',5'-tetrachlorobiphenyl co-treated with 2,4,5,2',5'-pentachlorobiphenyl co-treated with 2,2',3',4,4',5-hexachlorobiphenyl co-treated with 2,4,5,2',4',5'-hexachlorobiphenyl co-treated with PCB 180] results in increased expression of RALGAPA2 mRNA (PMID 25510870)
- [2,4,4'-trichlorobiphenyl co-treated with 2,5,2',5'-tetrachlorobiphenyl co-treated with 2,4,5,2',5'-pentachlorobiphenyl co-treated with 2,2',3',4,4',5-hexachlorobiphenyl co-treated with 2,4,5,2',4',5'-hexachlorobiphenyl co-treated with PCB 180] results in decreased expression of RALYL mRNA (PMID 25510870)
- [2,4,4'-trichlorobiphenyl co-treated with 2,5,2',5'-tetrachlorobiphenyl co-treated with 2,4,5,2',5'-pentachlorobiphenyl co-treated with 2,2',3',4,4',5-hexachlorobiphenyl co-treated with 2,4,5,2',4',5'-hexachlorobiphenyl co-treated with PCB 180] results in decreased expression of RAP2C mRNA (PMID 25510870)
- [2,4,4'-trichlorobiphenyl co-treated with 2,5,2',5'-tetrachlorobiphenyl co-treated with 2,4,5,2',5'-pentachlorobiphenyl co-treated with 2,2',3',4,4',5-hexachlorobiphenyl co-treated with 2,4,5,2',4',5'-hexachlorobiphenyl co-treated with PCB 180] results in increased expression of RAPH1 mRNA (PMID 25510870)
- [2,4,4'-trichlorobiphenyl co-treated with 2,5,2',5'-tetrachlorobiphenyl co-treated with 2,4,5,2',5'-pentachlorobiphenyl co-treated with 2,2',3',4,4',5-hexachlorobiphenyl co-treated with 2,4,5,2',4',5'-hexachlorobiphenyl co-treated with PCB 180] results in increased expression of RASGRP1 mRNA (PMID 25510870)
- [2,4,4'-trichlorobiphenyl co-treated with 2,5,2',5'-tetrachlorobiphenyl co-treated with 2,4,5,2',5'-pentachlorobiphenyl co-treated with 2,2',3',4,4',5-hexachlorobiphenyl co-treated with 2,4,5,2',4',5'-hexachlorobiphenyl co-treated with PCB 180] results in decreased expression of RASGRP4 mRNA (PMID 25510870)
- [2,4,4'-trichlorobiphenyl co-treated with 2,5,2',5'-tetrachlorobiphenyl co-treated with 2,4,5,2',5'-pentachlorobiphenyl co-treated with 2,2',3',4,4',5-hexachlorobiphenyl co-treated with 2,4,5,2',4',5'-hexachlorobiphenyl co-treated with PCB 180] results in increased expression of RASSF3 mRNA (PMID 25510870)
- [2,4,4'-trichlorobiphenyl co-treated with 2,5,2',5'-tetrachlorobiphenyl co-treated with 2,4,5,2',5'-pentachlorobiphenyl co-treated with 2,2',3',4,4',5-hexachlorobiphenyl co-treated with 2,4,5,2',4',5'-hexachlorobiphenyl co-treated with PCB 180] results in increased expression of RASSF4 mRNA (PMID 25510870)
- [2,4,4'-trichlorobiphenyl co-treated with 2,5,2',5'-tetrachlorobiphenyl co-treated with 2,4,5,2',5'-pentachlorobiphenyl co-treated with 2,2',3',4,4',5-hexachlorobiphenyl co-treated with 2,4,5,2',4',5'-hexachlorobiphenyl co-treated with PCB 180] results in increased expression of RBL1 mRNA (PMID 25510870)
- [2,4,4'-trichlorobiphenyl co-treated with 2,5,2',5'-tetrachlorobiphenyl co-treated with 2,4,5,2',5'-pentachlorobiphenyl co-treated with 2,2',3',4,4',5-hexachlorobiphenyl co-treated with 2,4,5,2',4',5'-hexachlorobiphenyl co-treated with PCB 180] results in increased expression of RBM12B2 mRNA (PMID 25510870)
- [2,4,4'-trichlorobiphenyl co-treated with 2,5,2',5'-tetrachlorobiphenyl co-treated with 2,4,5,2',5'-pentachlorobiphenyl co-treated with 2,2',3',4,4',5-hexachlorobiphenyl co-treated with 2,4,5,2',4',5'-hexachlorobiphenyl co-treated with PCB 180] results in increased expression of RBM33 mRNA (PMID 25510870)
- [2,4,4'-trichlorobiphenyl co-treated with 2,5,2',5'-tetrachlorobiphenyl co-treated with 2,4,5,2',5'-pentachlorobiphenyl co-treated with 2,2',3',4,4',5-hexachlorobiphenyl co-treated with 2,4,5,2',4',5'-hexachlorobiphenyl co-treated with PCB 180] results in decreased expression of RBM41 mRNA (PMID 25510870)
- [2,4,4'-trichlorobiphenyl co-treated with 2,5,2',5'-tetrachlorobiphenyl co-treated with 2,4,5,2',5'-pentachlorobiphenyl co-treated with 2,2',3',4,4',5-hexachlorobiphenyl co-treated with 2,4,5,2',4',5'-hexachlorobiphenyl co-treated with PCB 180] results in increased expression of RBM4B mRNA (PMID 25510870)
- [2,4,4'-trichlorobiphenyl co-treated with 2,5,2',5'-tetrachlorobiphenyl co-treated with 2,4,5,2',5'-pentachlorobiphenyl co-treated with 2,2',3',4,4',5-hexachlorobiphenyl co-treated with 2,4,5,2',4',5'-hexachlorobiphenyl co-treated with PCB 180] results in increased expression of RBMS1 mRNA (PMID 25510870)
- [2,4,4'-trichlorobiphenyl co-treated with 2,5,2',5'-tetrachlorobiphenyl co-treated with 2,4,5,2',5'-pentachlorobiphenyl co-treated with 2,2',3',4,4',5-hexachlorobiphenyl co-treated with 2,4,5,2',4',5'-hexachlorobiphenyl co-treated with PCB 180] results in increased expression of RBMX mRNA (PMID 25510870)
- [2,4,4'-trichlorobiphenyl co-treated with 2,5,2',5'-tetrachlorobiphenyl co-treated with 2,4,5,2',5'-pentachlorobiphenyl co-treated with 2,2',3',4,4',5-hexachlorobiphenyl co-treated with 2,4,5,2',4',5'-hexachlorobiphenyl co-treated with PCB 180] results in decreased expression of RBP7 mRNA (PMID 25510870)
- [2,4,4'-trichlorobiphenyl co-treated with 2,5,2',5'-tetrachlorobiphenyl co-treated with 2,4,5,2',5'-pentachlorobiphenyl co-treated with 2,2',3',4,4',5-hexachlorobiphenyl co-treated with 2,4,5,2',4',5'-hexachlorobiphenyl co-treated with PCB 180] results in increased expression of RCOR2 mRNA (PMID 25510870)
- [2,4,4'-trichlorobiphenyl co-treated with 2,5,2',5'-tetrachlorobiphenyl co-treated with 2,4,5,2',5'-pentachlorobiphenyl co-treated with 2,2',3',4,4',5-hexachlorobiphenyl co-treated with 2,4,5,2',4',5'-hexachlorobiphenyl co-treated with PCB 180] results in increased expression of RCOR3 mRNA (PMID 25510870)
- [2,4,4'-trichlorobiphenyl co-treated with 2,5,2',5'-tetrachlorobiphenyl co-treated with 2,4,5,2',5'-pentachlorobiphenyl co-treated with 2,2',3',4,4',5-hexachlorobiphenyl co-treated with 2,4,5,2',4',5'-hexachlorobiphenyl co-treated with PCB 180] results in increased expression of RECQL4 mRNA (PMID 25510870)
- [2,4,4'-trichlorobiphenyl co-treated with 2,5,2',5'-tetrachlorobiphenyl co-treated with 2,4,5,2',5'-pentachlorobiphenyl co-treated with 2,2',3',4,4',5-hexachlorobiphenyl co-treated with 2,4,5,2',4',5'-hexachlorobiphenyl co-treated with PCB 180] results in decreased expression of REG1 mRNA (PMID 25510870)
- [2,4,5,2',4',5'-hexachlorobiphenyl co-treated with PCB 180 co-treated with 2,4,5,2',5'-pentachlorobiphenyl] inhibits the reaction [Lipopolysaccharides affects the localization of and results in increased activity of RELA protein] (PMID 26141388)
- [2,4,4'-trichlorobiphenyl co-treated with 2,5,2',5'-tetrachlorobiphenyl co-treated with 2,4,5,2',5'-pentachlorobiphenyl co-treated with 2,2',3',4,4',5-hexachlorobiphenyl co-treated with 2,4,5,2',4',5'-hexachlorobiphenyl co-treated with PCB 180] results in decreased expression of RELB mRNA (PMID 25510870)
- [2,4,4'-trichlorobiphenyl co-treated with 2,5,2',5'-tetrachlorobiphenyl co-treated with 2,4,5,2',5'-pentachlorobiphenyl co-treated with 2,2',3',4,4',5-hexachlorobiphenyl co-treated with 2,4,5,2',4',5'-hexachlorobiphenyl co-treated with PCB 180] results in decreased expression of RELL2 mRNA (PMID 25510870)
- [2,4,4'-trichlorobiphenyl co-treated with 2,5,2',5'-tetrachlorobiphenyl co-treated with 2,4,5,2',5'-pentachlorobiphenyl co-treated with 2,2',3',4,4',5-hexachlorobiphenyl co-treated with 2,4,5,2',4',5'-hexachlorobiphenyl co-treated with PCB 180] results in decreased expression of RERE mRNA (PMID 25510870)
- [2,4,4'-trichlorobiphenyl co-treated with 2,5,2',5'-tetrachlorobiphenyl co-treated with 2,4,5,2',5'-pentachlorobiphenyl co-treated with 2,2',3',4,4',5-hexachlorobiphenyl co-treated with 2,4,5,2',4',5'-hexachlorobiphenyl co-treated with PCB 180] results in increased expression of RET mRNA (PMID 25510870)
- [2,4,4'-trichlorobiphenyl co-treated with 2,5,2',5'-tetrachlorobiphenyl co-treated with 2,4,5,2',5'-pentachlorobiphenyl co-treated with 2,2',3',4,4',5-hexachlorobiphenyl co-treated with 2,4,5,2',4',5'-hexachlorobiphenyl co-treated with PCB 180] results in increased expression of RETNLA mRNA (PMID 25510870)
- [2,4,4'-trichlorobiphenyl co-treated with 2,5,2',5'-tetrachlorobiphenyl co-treated with 2,4,5,2',5'-pentachlorobiphenyl co-treated with 2,2',3',4,4',5-hexachlorobiphenyl co-treated with 2,4,5,2',4',5'-hexachlorobiphenyl co-treated with PCB 180] results in decreased expression of RETNLB mRNA (PMID 25510870)
- [2,4,4'-trichlorobiphenyl co-treated with 2,5,2',5'-tetrachlorobiphenyl co-treated with 2,4,5,2',5'-pentachlorobiphenyl co-treated with 2,2',3',4,4',5-hexachlorobiphenyl co-treated with 2,4,5,2',4',5'-hexachlorobiphenyl co-treated with PCB 180] results in increased expression of RETNLG mRNA (PMID 25510870)
- [2,4,4'-trichlorobiphenyl co-treated with 2,5,2',5'-tetrachlorobiphenyl co-treated with 2,4,5,2',5'-pentachlorobiphenyl co-treated with 2,2',3',4,4',5-hexachlorobiphenyl co-treated with 2,4,5,2',4',5'-hexachlorobiphenyl co-treated with PCB 180] results in increased expression of RFC3 mRNA (PMID 25510870)
- [2,4,4'-trichlorobiphenyl co-treated with 2,5,2',5'-tetrachlorobiphenyl co-treated with 2,4,5,2',5'-pentachlorobiphenyl co-treated with 2,2',3',4,4',5-hexachlorobiphenyl co-treated with 2,4,5,2',4',5'-hexachlorobiphenyl co-treated with PCB 180] results in decreased expression of RFFL mRNA (PMID 25510870)
- [2,4,4'-trichlorobiphenyl co-treated with 2,5,2',5'-tetrachlorobiphenyl co-treated with 2,4,5,2',5'-pentachlorobiphenyl co-treated with 2,2',3',4,4',5-hexachlorobiphenyl co-treated with 2,4,5,2',4',5'-hexachlorobiphenyl co-treated with PCB 180] results in increased expression of RFWD3 mRNA (PMID 25510870)
- [2,4,4'-trichlorobiphenyl co-treated with 2,5,2',5'-tetrachlorobiphenyl co-treated with 2,4,5,2',5'-pentachlorobiphenyl co-treated with 2,2',3',4,4',5-hexachlorobiphenyl co-treated with 2,4,5,2',4',5'-hexachlorobiphenyl co-treated with PCB 180] results in increased expression of RFX5 mRNA (PMID 25510870)
- [2,4,4'-trichlorobiphenyl co-treated with 2,5,2',5'-tetrachlorobiphenyl co-treated with 2,4,5,2',5'-pentachlorobiphenyl co-treated with 2,2',3',4,4',5-hexachlorobiphenyl co-treated with 2,4,5,2',4',5'-hexachlorobiphenyl co-treated with PCB 180] results in increased expression of RGS13 mRNA (PMID 25510870)
- [2,4,4'-trichlorobiphenyl co-treated with 2,5,2',5'-tetrachlorobiphenyl co-treated with 2,4,5,2',5'-pentachlorobiphenyl co-treated with 2,2',3',4,4',5-hexachlorobiphenyl co-treated with 2,4,5,2',4',5'-hexachlorobiphenyl co-treated with PCB 180] results in decreased expression of RGS7BP mRNA (PMID 25510870)
- [2,4,4'-trichlorobiphenyl co-treated with 2,5,2',5'-tetrachlorobiphenyl co-treated with 2,4,5,2',5'-pentachlorobiphenyl co-treated with 2,2',3',4,4',5-hexachlorobiphenyl co-treated with 2,4,5,2',4',5'-hexachlorobiphenyl co-treated with PCB 180] results in decreased expression of RGS8 mRNA (PMID 25510870)
- [2,4,4'-trichlorobiphenyl co-treated with 2,5,2',5'-tetrachlorobiphenyl co-treated with 2,4,5,2',5'-pentachlorobiphenyl co-treated with 2,2',3',4,4',5-hexachlorobiphenyl co-treated with 2,4,5,2',4',5'-hexachlorobiphenyl co-treated with PCB 180] results in decreased expression of RGS9 mRNA (PMID 25510870)
- [2,4,4'-trichlorobiphenyl co-treated with 2,5,2',5'-tetrachlorobiphenyl co-treated with 2,4,5,2',5'-pentachlorobiphenyl co-treated with 2,2',3',4,4',5-hexachlorobiphenyl co-treated with 2,4,5,2',4',5'-hexachlorobiphenyl co-treated with PCB 180] results in increased expression of RHOX2C mRNA (PMID 25510870)
- [2,4,4'-trichlorobiphenyl co-treated with 2,5,2',5'-tetrachlorobiphenyl co-treated with 2,4,5,2',5'-pentachlorobiphenyl co-treated with 2,2',3',4,4',5-hexachlorobiphenyl co-treated with 2,4,5,2',4',5'-hexachlorobiphenyl co-treated with PCB 180] results in decreased expression of RHOX3E mRNA (PMID 25510870)
- [2,4,4'-trichlorobiphenyl co-treated with 2,5,2',5'-tetrachlorobiphenyl co-treated with 2,4,5,2',5'-pentachlorobiphenyl co-treated with 2,2',3',4,4',5-hexachlorobiphenyl co-treated with 2,4,5,2',4',5'-hexachlorobiphenyl co-treated with PCB 180] results in decreased expression of RIMS1 mRNA (PMID 25510870)
- [2,4,4'-trichlorobiphenyl co-treated with 2,5,2',5'-tetrachlorobiphenyl co-treated with 2,4,5,2',5'-pentachlorobiphenyl co-treated with 2,2',3',4,4',5-hexachlorobiphenyl co-treated with 2,4,5,2',4',5'-hexachlorobiphenyl co-treated with PCB 180] results in decreased expression of RIPK4 mRNA (PMID 25510870)
- [2,4,4'-trichlorobiphenyl co-treated with 2,5,2',5'-tetrachlorobiphenyl co-treated with 2,4,5,2',5'-pentachlorobiphenyl co-treated with 2,2',3',4,4',5-hexachlorobiphenyl co-treated with 2,4,5,2',4',5'-hexachlorobiphenyl co-treated with PCB 180] results in decreased expression of RIT2 mRNA (PMID 25510870)
- [2,4,4'-trichlorobiphenyl co-treated with 2,5,2',5'-tetrachlorobiphenyl co-treated with 2,4,5,2',5'-pentachlorobiphenyl co-treated with 2,2',3',4,4',5-hexachlorobiphenyl co-treated with 2,4,5,2',4',5'-hexachlorobiphenyl co-treated with PCB 180] results in decreased expression of RMRP mRNA (PMID 25510870)
- [2,4,4'-trichlorobiphenyl co-treated with 2,5,2',5'-tetrachlorobiphenyl co-treated with 2,4,5,2',5'-pentachlorobiphenyl co-treated with 2,2',3',4,4',5-hexachlorobiphenyl co-treated with 2,4,5,2',4',5'-hexachlorobiphenyl co-treated with PCB 180] results in decreased expression of RNF112 mRNA (PMID 25510870)
- [2,4,4'-trichlorobiphenyl co-treated with 2,5,2',5'-tetrachlorobiphenyl co-treated with 2,4,5,2',5'-pentachlorobiphenyl co-treated with 2,2',3',4,4',5-hexachlorobiphenyl co-treated with 2,4,5,2',4',5'-hexachlorobiphenyl co-treated with PCB 180] results in decreased expression of RNF141 mRNA (PMID 25510870)
- [2,4,4'-trichlorobiphenyl co-treated with 2,5,2',5'-tetrachlorobiphenyl co-treated with 2,4,5,2',5'-pentachlorobiphenyl co-treated with 2,2',3',4,4',5-hexachlorobiphenyl co-treated with 2,4,5,2',4',5'-hexachlorobiphenyl co-treated with PCB 180] results in increased expression of RNF43 mRNA (PMID 25510870)
- [2,4,4'-trichlorobiphenyl co-treated with 2,5,2',5'-tetrachlorobiphenyl co-treated with 2,4,5,2',5'-pentachlorobiphenyl co-treated with 2,2',3',4,4',5-hexachlorobiphenyl co-treated with 2,4,5,2',4',5'-hexachlorobiphenyl co-treated with PCB 180] results in decreased expression of RNU1B6 mRNA (PMID 25510870)
- [2,4,4'-trichlorobiphenyl co-treated with 2,5,2',5'-tetrachlorobiphenyl co-treated with 2,4,5,2',5'-pentachlorobiphenyl co-treated with 2,2',3',4,4',5-hexachlorobiphenyl co-treated with 2,4,5,2',4',5'-hexachlorobiphenyl co-treated with PCB 180] results in increased expression of ROBO2 mRNA (PMID 25510870)
- [2,4,4'-trichlorobiphenyl co-treated with 2,5,2',5'-tetrachlorobiphenyl co-treated with 2,4,5,2',5'-pentachlorobiphenyl co-treated with 2,2',3',4,4',5-hexachlorobiphenyl co-treated with 2,4,5,2',4',5'-hexachlorobiphenyl co-treated with PCB 180] results in increased expression of ROBO4 mRNA (PMID 25510870)
- [2,4,4'-trichlorobiphenyl co-treated with 2,5,2',5'-tetrachlorobiphenyl co-treated with 2,4,5,2',5'-pentachlorobiphenyl co-treated with 2,2',3',4,4',5-hexachlorobiphenyl co-treated with 2,4,5,2',4',5'-hexachlorobiphenyl co-treated with PCB 180] results in decreased expression of RORA mRNA (PMID 25510870)
- [2,4,4'-trichlorobiphenyl co-treated with 2,5,2',5'-tetrachlorobiphenyl co-treated with 2,4,5,2',5'-pentachlorobiphenyl co-treated with 2,2',3',4,4',5-hexachlorobiphenyl co-treated with 2,4,5,2',4',5'-hexachlorobiphenyl co-treated with PCB 180] results in decreased expression of RP1L1 mRNA (PMID 25510870)
- [2,4,4'-trichlorobiphenyl co-treated with 2,5,2',5'-tetrachlorobiphenyl co-treated with 2,4,5,2',5'-pentachlorobiphenyl co-treated with 2,2',3',4,4',5-hexachlorobiphenyl co-treated with 2,4,5,2',4',5'-hexachlorobiphenyl co-treated with PCB 180] results in increased expression of RPGRIP1 mRNA (PMID 25510870)
- [2,4,4'-trichlorobiphenyl co-treated with 2,5,2',5'-tetrachlorobiphenyl co-treated with 2,4,5,2',5'-pentachlorobiphenyl co-treated with 2,2',3',4,4',5-hexachlorobiphenyl co-treated with 2,4,5,2',4',5'-hexachlorobiphenyl co-treated with PCB 180] results in decreased expression of RPL37A mRNA (PMID 25510870)
- [2,4,4'-trichlorobiphenyl co-treated with 2,5,2',5'-tetrachlorobiphenyl co-treated with 2,4,5,2',5'-pentachlorobiphenyl co-treated with 2,2',3',4,4',5-hexachlorobiphenyl co-treated with 2,4,5,2',4',5'-hexachlorobiphenyl co-treated with PCB 180] results in decreased expression of RPL41 mRNA (PMID 25510870)
- [2,4,4'-trichlorobiphenyl co-treated with 2,5,2',5'-tetrachlorobiphenyl co-treated with 2,4,5,2',5'-pentachlorobiphenyl co-treated with 2,2',3',4,4',5-hexachlorobiphenyl co-treated with 2,4,5,2',4',5'-hexachlorobiphenyl co-treated with PCB 180] results in decreased expression of RPLP1 mRNA (PMID 25510870)
- [2,4,4'-trichlorobiphenyl co-treated with 2,5,2',5'-tetrachlorobiphenyl co-treated with 2,4,5,2',5'-pentachlorobiphenyl co-treated with 2,2',3',4,4',5-hexachlorobiphenyl co-treated with 2,4,5,2',4',5'-hexachlorobiphenyl co-treated with PCB 180] results in decreased expression of RPRD1B mRNA (PMID 25510870)
- [2,4,4'-trichlorobiphenyl co-treated with 2,5,2',5'-tetrachlorobiphenyl co-treated with 2,4,5,2',5'-pentachlorobiphenyl co-treated with 2,2',3',4,4',5-hexachlorobiphenyl co-treated with 2,4,5,2',4',5'-hexachlorobiphenyl co-treated with PCB 180] results in decreased expression of RPS16 mRNA (PMID 25510870)
- [2,4,4'-trichlorobiphenyl co-treated with 2,5,2',5'-tetrachlorobiphenyl co-treated with 2,4,5,2',5'-pentachlorobiphenyl co-treated with 2,2',3',4,4',5-hexachlorobiphenyl co-treated with 2,4,5,2',4',5'-hexachlorobiphenyl co-treated with PCB 180] results in increased expression of RPS6KA3 mRNA (PMID 25510870)
- [2,4,4'-trichlorobiphenyl co-treated with 2,5,2',5'-tetrachlorobiphenyl co-treated with 2,4,5,2',5'-pentachlorobiphenyl co-treated with 2,2',3',4,4',5-hexachlorobiphenyl co-treated with 2,4,5,2',4',5'-hexachlorobiphenyl co-treated with PCB 180] results in decreased expression of RPS6KC1 mRNA (PMID 25510870)
- [2,4,4'-trichlorobiphenyl co-treated with 2,5,2',5'-tetrachlorobiphenyl co-treated with 2,4,5,2',5'-pentachlorobiphenyl co-treated with 2,2',3',4,4',5-hexachlorobiphenyl co-treated with 2,4,5,2',4',5'-hexachlorobiphenyl co-treated with PCB 180] results in increased expression of RRM1 mRNA (PMID 25510870)
- [2,4,4'-trichlorobiphenyl co-treated with 2,5,2',5'-tetrachlorobiphenyl co-treated with 2,4,5,2',5'-pentachlorobiphenyl co-treated with 2,2',3',4,4',5-hexachlorobiphenyl co-treated with 2,4,5,2',4',5'-hexachlorobiphenyl co-treated with PCB 180] results in increased expression of RRM2 mRNA (PMID 25510870)
- [2,4,4'-trichlorobiphenyl co-treated with 2,5,2',5'-tetrachlorobiphenyl co-treated with 2,4,5,2',5'-pentachlorobiphenyl co-treated with 2,2',3',4,4',5-hexachlorobiphenyl co-treated with 2,4,5,2',4',5'-hexachlorobiphenyl co-treated with PCB 180] results in decreased expression of RSAD1 mRNA (PMID 25510870)
- [2,4,4'-trichlorobiphenyl co-treated with 2,5,2',5'-tetrachlorobiphenyl co-treated with 2,4,5,2',5'-pentachlorobiphenyl co-treated with 2,2',3',4,4',5-hexachlorobiphenyl co-treated with 2,4,5,2',4',5'-hexachlorobiphenyl co-treated with PCB 180] results in decreased expression of RSLCAN18 mRNA (PMID 25510870)
- [2,4,4'-trichlorobiphenyl co-treated with 2,5,2',5'-tetrachlorobiphenyl co-treated with 2,4,5,2',5'-pentachlorobiphenyl co-treated with 2,2',3',4,4',5-hexachlorobiphenyl co-treated with 2,4,5,2',4',5'-hexachlorobiphenyl co-treated with PCB 180] results in decreased expression of RSPH9 mRNA (PMID 25510870)
- [2,4,4'-trichlorobiphenyl co-treated with 2,5,2',5'-tetrachlorobiphenyl co-treated with 2,4,5,2',5'-pentachlorobiphenyl co-treated with 2,2',3',4,4',5-hexachlorobiphenyl co-treated with 2,4,5,2',4',5'-hexachlorobiphenyl co-treated with PCB 180] results in increased expression of RSRC2 mRNA (PMID 25510870)
- [2,4,4'-trichlorobiphenyl co-treated with 2,5,2',5'-tetrachlorobiphenyl co-treated with 2,4,5,2',5'-pentachlorobiphenyl co-treated with 2,2',3',4,4',5-hexachlorobiphenyl co-treated with 2,4,5,2',4',5'-hexachlorobiphenyl co-treated with PCB 180] results in decreased expression of RTP2 mRNA (PMID 25510870)
- [2,4,4'-trichlorobiphenyl co-treated with 2,5,2',5'-tetrachlorobiphenyl co-treated with 2,4,5,2',5'-pentachlorobiphenyl co-treated with 2,2',3',4,4',5-hexachlorobiphenyl co-treated with 2,4,5,2',4',5'-hexachlorobiphenyl co-treated with PCB 180] results in increased expression of RUFY2 mRNA (PMID 25510870)
- [2,4,4'-trichlorobiphenyl co-treated with 2,5,2',5'-tetrachlorobiphenyl co-treated with 2,4,5,2',5'-pentachlorobiphenyl co-treated with 2,2',3',4,4',5-hexachlorobiphenyl co-treated with 2,4,5,2',4',5'-hexachlorobiphenyl co-treated with PCB 180] results in decreased expression of RUFY4 mRNA (PMID 25510870)
- [2,4,4'-trichlorobiphenyl co-treated with 2,5,2',5'-tetrachlorobiphenyl co-treated with 2,4,5,2',5'-pentachlorobiphenyl co-treated with 2,2',3',4,4',5-hexachlorobiphenyl co-treated with 2,4,5,2',4',5'-hexachlorobiphenyl co-treated with PCB 180] results in decreased expression of RUNX2 mRNA (PMID 25510870)
- [2,4,4'-trichlorobiphenyl co-treated with 2,5,2',5'-tetrachlorobiphenyl co-treated with 2,4,5,2',5'-pentachlorobiphenyl co-treated with 2,2',3',4,4',5-hexachlorobiphenyl co-treated with 2,4,5,2',4',5'-hexachlorobiphenyl co-treated with PCB 180] results in decreased expression of S100A11 mRNA (PMID 25510870)
- [2,4,4'-trichlorobiphenyl co-treated with 2,5,2',5'-tetrachlorobiphenyl co-treated with 2,4,5,2',5'-pentachlorobiphenyl co-treated with 2,2',3',4,4',5-hexachlorobiphenyl co-treated with 2,4,5,2',4',5'-hexachlorobiphenyl co-treated with PCB 180] results in decreased expression of S100PBP mRNA (PMID 25510870)
- [2,4,4'-trichlorobiphenyl co-treated with 2,5,2',5'-tetrachlorobiphenyl co-treated with 2,4,5,2',5'-pentachlorobiphenyl co-treated with 2,2',3',4,4',5-hexachlorobiphenyl co-treated with 2,4,5,2',4',5'-hexachlorobiphenyl co-treated with PCB 180] results in decreased expression of SAA2 mRNA (PMID 25510870)
- [2,4,4'-trichlorobiphenyl co-treated with 2,5,2',5'-tetrachlorobiphenyl co-treated with 2,4,5,2',5'-pentachlorobiphenyl co-treated with 2,2',3',4,4',5-hexachlorobiphenyl co-treated with 2,4,5,2',4',5'-hexachlorobiphenyl co-treated with PCB 180] results in increased expression of SACS mRNA (PMID 25510870)
- [2,4,4'-trichlorobiphenyl co-treated with 2,5,2',5'-tetrachlorobiphenyl co-treated with 2,4,5,2',5'-pentachlorobiphenyl co-treated with 2,2',3',4,4',5-hexachlorobiphenyl co-treated with 2,4,5,2',4',5'-hexachlorobiphenyl co-treated with PCB 180] results in increased expression of SATB2 mRNA (PMID 25510870)
- [2,4,4'-trichlorobiphenyl co-treated with 2,5,2',5'-tetrachlorobiphenyl co-treated with 2,4,5,2',5'-pentachlorobiphenyl co-treated with 2,2',3',4,4',5-hexachlorobiphenyl co-treated with 2,4,5,2',4',5'-hexachlorobiphenyl co-treated with PCB 180] results in decreased expression of SBSPON mRNA (PMID 25510870)
- [2,4,4'-trichlorobiphenyl co-treated with 2,5,2',5'-tetrachlorobiphenyl co-treated with 2,4,5,2',5'-pentachlorobiphenyl co-treated with 2,2',3',4,4',5-hexachlorobiphenyl co-treated with 2,4,5,2',4',5'-hexachlorobiphenyl co-treated with PCB 180] results in increased expression of SCARF1 mRNA (PMID 25510870)
- [2,4,4'-trichlorobiphenyl co-treated with 2,5,2',5'-tetrachlorobiphenyl co-treated with 2,4,5,2',5'-pentachlorobiphenyl co-treated with 2,2',3',4,4',5-hexachlorobiphenyl co-treated with 2,4,5,2',4',5'-hexachlorobiphenyl co-treated with PCB 180] results in decreased expression of SCD3 mRNA (PMID 25510870)
- [2,4,4'-trichlorobiphenyl co-treated with 2,5,2',5'-tetrachlorobiphenyl co-treated with 2,4,5,2',5'-pentachlorobiphenyl co-treated with 2,2',3',4,4',5-hexachlorobiphenyl co-treated with 2,4,5,2',4',5'-hexachlorobiphenyl co-treated with PCB 180] results in decreased expression of SCGB3A2 mRNA (PMID 25510870)
- [2,4,4'-trichlorobiphenyl co-treated with 2,5,2',5'-tetrachlorobiphenyl co-treated with 2,4,5,2',5'-pentachlorobiphenyl co-treated with 2,2',3',4,4',5-hexachlorobiphenyl co-treated with 2,4,5,2',4',5'-hexachlorobiphenyl co-treated with PCB 180] results in increased expression of SCML2 mRNA (PMID 25510870)
- [2,4,4'-trichlorobiphenyl co-treated with 2,5,2',5'-tetrachlorobiphenyl co-treated with 2,4,5,2',5'-pentachlorobiphenyl co-treated with 2,2',3',4,4',5-hexachlorobiphenyl co-treated with 2,4,5,2',4',5'-hexachlorobiphenyl co-treated with PCB 180] results in decreased expression of SCN1A mRNA (PMID 25510870)
- [2,4,4'-trichlorobiphenyl co-treated with 2,5,2',5'-tetrachlorobiphenyl co-treated with 2,4,5,2',5'-pentachlorobiphenyl co-treated with 2,2',3',4,4',5-hexachlorobiphenyl co-treated with 2,4,5,2',4',5'-hexachlorobiphenyl co-treated with PCB 180] results in decreased expression of SCN1A protein (PMID 25510870)
- [2,4,4'-trichlorobiphenyl co-treated with 2,5,2',5'-tetrachlorobiphenyl co-treated with 2,4,5,2',5'-pentachlorobiphenyl co-treated with 2,2',3',4,4',5-hexachlorobiphenyl co-treated with 2,4,5,2',4',5'-hexachlorobiphenyl co-treated with PCB 180] results in decreased expression of SCN2A mRNA (PMID 25510870)
